Pathway figure: Known and recovered GRN for SOS pathway in E
Paper: Stable Gene Regulatory Network Modeling From Steady-State Data . Joy Edward Larvie, et al. Bioengineering (Basel). 2016 Jun;3(2):12. PMC5597136, F2

Caption: Known and recovered GRN for SOS pathway in E. coli. (a) Diagram of interactions in the SOS network. DNA lesions caused by mitomycin C (MMC) (blue hexagon) are converted to single-stranded DNA during chromosomal replication. Upon binding to ssDNA, the RecA protein is activated (RecA*) and serves as a coprotease for the LexA protein. The LexA protein is cleaved, thereby diminishing the repression of genes that mediate multiple protective responses. Green arrows denote positive regulation, while red arrows denote negative regulation. Adapted from []. (b) Diagram of the recovered gene regulatory network of the SOS pathway in Escherichia coli. Green arrows denote positive regulation, while red arrows denote negative regulation.
